L-histidine degradation into L-glutamate in Yersinia pseudotuberculosis serotype O:3 (strain YPIII)

Class: Amino-acid degradation

Sub-pathway: N-formimidoyl-L-glutamate from L-histidine
Step 2 of 3: Urocanate hydratase, gene hutU (YPK_0076), UniProt B1JH60, EC 4.2.1.49
  4-imidazolone-5-propanoate = trans-urocanate + H2O [RHEA:13101]
  Cofactors: NAD(+)
  Location: Cytoplasm
  Evidence for the pathway: by sequence model
Step 3 of 3: Imidazolonepropionase, gene hutI (YPK_2222), UniProt B1JMC6, EC 3.5.2.7
  4-imidazolone-5-propanoate + H2O = N-formimidoyl-L-glutamate [RHEA:23660]
  Cofactors: Zn(2+), Fe(3+)
  Location: Cytoplasm
  Function: Catalyzes the hydrolytic cleavage of the carbon-nitrogen bond in imidazolone-5-propanoate to yield N-formimidoyl-L-glutamate. It is the third step in the universal histidine degradation pathway.
  Evidence for the pathway: by sequence model
